LIMS3: innate immunity interactions
Curated in InnateDB. Organism: Homo sapiens.

BCL6 interacts with LIMS3 (physical association). two hybrid, PMID 25416956